Pathway: betaine biosynthesis via choline pathway
Organism: Pseudomonas syringae pv. syringae (strain B728a)

Class: Amine and polyamine biosynthesis

Regulator: HTH-type transcriptional regulator BetI, gene betI (Psyr_4734), UniProt Q4ZM61
  Function: Repressor involved in the biosynthesis of the osmoprotectant glycine betaine. It represses transcription of the choline transporter BetT and the genes of BetAB involved in the synthesis of glycine betaine (By similarity).

Sub-pathway: betaine aldehyde from choline (cytochrome c reductase route)
Step 1 of 1: Oxygen-dependent choline dehydrogenase, gene betA (Psyr_4732), UniProt Q4ZM63, EC 1.1.99.1, 1.2.1.8
  choline + A = betaine aldehyde + AH2 [RHEA:17433]
  betaine aldehyde + NAD(+) + H2O = glycine betaine + NADH + 2 H(+) [RHEA:15305]
  Cofactors: FAD
  Evidence for the pathway: by sequence model

Sub-pathway: betaine from betaine aldehyde
Step 1 of 1: Betaine aldehyde dehydrogenase, gene betB (Psyr_4733), UniProt Q4ZM62, EC 1.2.1.8
  betaine aldehyde + NAD(+) + H2O => glycine betaine + NADH + 2 H(+) [RHEA:15305]
  Cofactors: K(+)
  Function: Involved in the biosynthesis of the osmoprotectant glycine betaine. Catalyzes the irreversible oxidation of betaine aldehyde to the corresponding acid.
  Evidence for the pathway: by sequence model
